BP 2-94
Rattus norvegicus, Comparative Toxicogenomics Database, MeSH C106714

Interactions in context:
- BP 2-94 inhibits the reaction [Carbon Tetrachloride results in increased activity of GPT protein] (PMID 15506549)
